Pathway: 7,8-dihydroneopterin triphosphate biosynthesis
Organism: Campylobacter jejuni subsp. jejuni serotype O:6 (strain 81116 / NCTC 11828)

Class: Cofactor biosynthesis

Sub-pathway: 7,8-dihydroneopterin triphosphate from GTP
Step 1 of 1: GTP cyclohydrolase 1, gene folE (C8J_0183), UniProt A8FJZ5, EC 3.5.4.16
  GTP + H2O = 7,8-dihydroneopterin 3'-triphosphate + formate + H(+) [RHEA:17473]
  Evidence for the pathway: by sequence model
